# HPGD, hydroxyprostaglandin dehydrogenase 15-(NAD) (Macaca mulatta)

Lipid-related gene in the LIPID MAPS Proteome Database (LMP014225). Gene ID 697864. UniProt F6U1R8.

Alternate names: hydroxyprostaglandin dehydrogenase 15-(NAD);
Map Location: chromosome:5
Similarity: Belongs to the short-chain dehydrogenases/reductases (SDR) family.
KEGG pathways: Transcriptional misregulation in cancer
GO function: 15-hydroxyprostaglandin dehydrogenase (NAD+) activity (ISS); catalytic activity (ISS); NAD binding (ISS); NAD+ binding (ISS); prostaglandin E receptor activity (ISS)
GO process: ductus arteriosus closure (ISS); female pregnancy (ISS); negative regulation of cell cycle (ISS); ovulation (ISS); oxidation-reduction process (ISS); parturition (ISS); prostaglandin metabolic process (ISS); thrombin receptor signaling pathway (ISS); transforming growth factor beta receptor signaling pathway (ISS)
GO component: basolateral plasma membrane (IEA); cytoplasm (ISS); extracellular vesicular exosome (IEA)
Domains: Glucose/ribitol dehydrogenase; NAD(P)-binding domain; Short-chain dehydrogenase/reductase SDR; Short-chain dehydrogenase/reductase, conserved site